palmitoyl-[glycerolipid] 3-(E)-desaturase
KEGG ortholog K20417
Symbol: FAD4
EC: 1.14.19.43

## Functional classification
KEGG Orthology (KO) > Not Included in Pathway or Brite > Unclassified: metabolism > Enzymes with EC numbers
Enzymes > 1. Oxidoreductases > 1.14  Acting on paired donors, with incorporation or reduction of molecular oxygen > 1.14.19  With oxidation of a pair of donors resulting in the reduction of O2 to two molecules of water > 1.14.19.43  palmitoyl-[glycerolipid] 3-(E)-desaturase

## Genes in model organisms
Arabidopsis thaliana (thale cress): AT1G62190, AT2G22890, FADA
Oryza sativa japonica (Japanese rice): 107277927

## References
Gao J et al. FATTY ACID DESATURASE4 of Arabidopsis encodes a protein distinct from characterized fatty acid desaturases. Plant J 60:832-9 (2009) doi:10.1111/j.1365-313X.2009.04001.x
